Caption: A simplified schematic of the interactions among major VOC biosynthesis pathways in response to stress. (a) VOC emissions respond to biotic and abiotic stresses from both below and aboveground sources of a plant. (b) A generalised VOC emission response to stress is given, which depicts a hormetic-like biphasic pattern. (c) Increased stress results in decreased intercellular CO2 concentration favouring photorespiration over photosynthesis, which is the source of VOC precursors. (d) Various root-to-shoot signalling molecules that are involved in stress signalling. (e) Membrane depolarisation activities involving ROS accumulation and Ca2+ influx as well as stress-induced phytohormones, e.g., ABA, JA, SA, and ET, activate defence signal transduction pathways that trigger gene expression of flux-controlling enzymes, e.g., TPS genes. Stressors affecting leaf temperature (Tleaf) influence the activity of the enzymes. (f) De novo VOC synthesis in the chloroplast and cytosol involves VOC precursors such as G3P (for the MEP pathway) and Ery4P (for the shikimic pathway), PEP from glycolysis, as well as its downstream metabolites pyruvate and acetyl-CoA that are involved in the Shikimic, MVA, and LOX biosynthesis pathways. Note that the sizes of organelles are not drawn to scale. Abbreviations: ABA, abscisic acid; JA, jasmonic acid; SA—salicylic acid; ET, ethylene; TPS, terpene synthase; G3P, glyceraldehyde 3-phosphate; MEP, 2-C-methyl-d-erythritol 4-phosphate; Ery4P, erythrose 4-phosphate; PEP, phosphoenol pyruvate; MVA, mevalonic acid; LOX, lipoxygenase; CLE25, CLAVATA3/EMBRYO-SURROUNDING REGION-RELATED 25; smRNA, small RNAs [].
Paper: Stress-Induced Volatile Emissions and Signalling in Inter-Plant Communication. Joanah Midzi, et al. Plants (Basel). 2022 Oct;11(19):2566. PMC9573647, F2
Pathway figure: Stress-Induced Volatile Emissions and Signalling in Inter-Plant Communication
